Chloroacetyl chloride (cpd10556) in ModelSEED biochemistry

formula C2H2Cl2O, charge 0, mass 112.0; SMILES O=C(Cl)CCl; InChIKey VGCXGMAHQTYDJK-UHFFFAOYSA-N

KEGG C14859

Formed in:
- NADPH + O2 + H+ + Vinylidene chloride => H2O + NADP + Chloroacetyl chloride (rxn04893, EC 1.14.14.1)
Consumed in:
- GSH + Chloroacetyl chloride => H+ + Cl- + S-(2-Chloroacetyl)glutathione (rxn04896, EC 2.5.1.18)
- H2O + Cl- + Chloroacetyl chloride => H+ + Chloroacetic acid (rxn04899)
- H2O + Chloroacetyl chloride => Chloroacetic acid (rxn07182)